# Ip6k2, inositol hexakisphosphate kinase 2 (Rattus norvegicus)

Lipid-related gene in the LIPID MAPS Proteome Database (LMP012672). Gene ID 59268. UniProt Q9R0U1.

Synonyms: Pius; Ihpk2;
Map Location: 8q32
EC Number: 2.7.4.21
Summary: activator protein for intestinal Na/Pi co-transport system; may play a role in the regulation of the intestinal Pi transport system by Pi restriction and 1;25-(OH)2D3 [RGD, Feb 2006]
Catalytic Activity: ATP + 1D-myo-inositol 1-diphosphate 2,3,4,5,6- pentakisphosphate = ADP + 1D-myo-inositol 1,5-bis(diphosphate) 2,3,4,6-tetrakisphosphate.
Catalytic Activity: ATP + 1D-myo-inositol hexakisphosphate = ADP + 1D-myo-inositol 5-diphosphate 1,2,3,4,6-pentakisphosphate.
Function: Converts inositol hexakisphosphate (InsP6) to diphosphoinositol pentakisphosphate (InsP7/PP-InsP5). Converts 1,3,4,5,6-pentakisphosphate (InsP5) to PP-InsP4 (By similarity). Was first identified because of its ability to stimulate Na(+)- dependent phosphate cotransport. {ECO:0000250, ECO:0000269 PubMed:10527952}.
Similarity: Belongs to the inositol phosphokinase (IPK) family
Subcellular Location: Nucleus .
Tissue Specificity: Highly expressed in small intestine
Reactome pathways: Inositol phosphate metabolism; Metabolism; Synthesis of IPs in the nucleus
GO function: ATP binding (IEA); inositol-1,4,5-trisphosphate 3-kinase activity (IEA); inositol hexakisphosphate 1-kinase activity (IEA); inositol hexakisphosphate 3-kinase activity (IEA); inositol hexakisphosphate 5-kinase activity (IEA)
GO process: negative regulation of cell growth (IEA); phosphate ion transport (IDA); phosphatidylinositol phosphorylation (IEA); positive regulation of apoptotic process (IEA)
GO component: intermediate filament cytoskeleton (IEA); nucleus (IEA)
Domains: Inositol polyphosphate kinase